Relations of Homo sapiens DND1 in Comparative Toxicogenomics Database, through Pathway Commons
This database curates links between chemicals and genes. Its gene-to-gene pairs are inferred by rule, often only because both genes are linked to the same chemical, so the cited papers may not show a direct effect.

DND1 is affected by Arsenic [PMID 25304211]; CGP 52608 [PMID 28238834]; N(alpha)-methyl-L-tryptophan [PMID 31054353]; Resveratrol [PMID 23557933]; benzo[a]pyrene [PMID 27901495]; benzo[a]pyrene diol epoxide I [PMID 20018196]; calcitriol [PMID 21592394]; sunitinib [PMID 31533062]; testosterone [PMID 21592394]; valproic acid [PMID 29154799].
DND1 is in a complex with RORA.